PAICS (Homo sapiens): relations recorded in HumanCyc
Pathway Commons derived these pairs by rule from the database's reactions. Any PMIDs belong to those reactions, and may not test the pair.

PAICS catalyses a step that follows the step catalysed by ACY3 [PMID 2253271, 8252036]; AGA [PMID 2253271, 10571008]; ASPA [PMID 2183217, 2253271, 16669630, 17027983, 17194761, 17224163 and 2 more]; ASPG [PMID 2183217, 2253271, 17224163, 18388293, 24657844, 28542249]; ASRGL1 [PMID 2183217, 2253271, 17224163, 18388293, 19839645, 22861376 and 2 more]; CA1 [PMID 120192, 234739, 1554744, 2169869, 2183217, 2253271 and 17 more]; CA10 [PMID 2253271]; CA11 [PMID 2253271]; CA13 [PMID 120192, 234739, 1554744, 2169869, 2183217, 2253271 and 17 more]; CA3 [PMID 120192, 234739, 1554744, 2169869, 2183217, 2253271 and 17 more]; CA4 [PMID 2253271]; CA5A [PMID 2253271]; CA5B [PMID 2253271]; CA5BP1 [PMID 2253271]; CA6 [PMID 2253271]; CA7 [PMID 120192, 234739, 1554744, 2169869, 2183217, 2253271 and 17 more]; CA8 [PMID 2253271]; CA9 [PMID 2253271]; GOT1 [PMID 2225456, 2253271, 6930651, 7460273]; GOT1L1 [PMID 2253271]; SLC1A1 [PMID 2253271, 14530974]; SLC1A2 [PMID 2253271, 14530974]; SLC1A6 [PMID 2253271, 14530974].